mir220 (ZFIN:ZDB-MIRNAG-041217-23)
GO-CAM causal activity model. Organism: Danio rerio.

Annotated activities:
- ZDB-MIRNAG-041217-23 has no recorded molecular function [no data found: GO_REF:0000015]
- ZDB-MIRNAG-041217-23 acts causally upstream of or within miRNA-mediated post-transcriptional gene silencing [author statement without traceable support: PMID 12624257]
Other statements:
- ZDB-MIRNAG-041217-23 has no recorded location [no data found: GO_REF:0000015]